L-lysine biosynthesis via DAP pathway in Francisella philomiragia subsp. philomiragia (strain ATCC 25017 / CCUG 19701 / FSC 153 / O#319-036)

Class: Amino-acid biosynthesis

Sub-pathway: (S)-tetrahydrodipicolinate from L-aspartate
Step 3 of 4: 4-hydroxy-tetrahydrodipicolinate synthase, gene dapA (Fphi_0879), UniProt B0TWJ4, EC 4.3.3.7
  L-aspartate 4-semialdehyde + pyruvate = (2S,4S)-4-hydroxy-2,3,4,5-tetrahydrodipicolinate + H2O + H(+) [RHEA:34171]
  Location: Cytoplasm
  Evidence for the pathway: by sequence model
